Organism: Salmonella arizonae (strain ATCC BAA-731 / CDC346-86 / RSK2980)

Member: 3-hydroxydecanoyl-[acyl-carrier-protein] dehydratase, gene fabA (SARI_01943), UniProt A9MHT5, EC 4.2.1.59, 5.3.3.14
  a (3R)-hydroxyacyl-[ACP] = a (2E)-enoyl-[ACP] + H2O [RHEA:13097]
  (3R)-hydroxydecanoyl-[ACP] = (2E)-decenoyl-[ACP] + H2O [RHEA:41860]
  (2E)-decenoyl-[ACP] = (3Z)-decenoyl-[ACP] [RHEA:23568]
  Location: Cytoplasm
  Function: Necessary for the introduction of cis unsaturation into fatty acids. Catalyzes the dehydration of (3R)-3-hydroxydecanoyl-ACP to E-(2)-decenoyl-ACP and then its isomerization to Z-(3)-decenoyl-ACP. Can catalyze the dehydratase reaction for beta-hydroxyacyl-ACPs with saturated chain lengths up to 16:0, being most active on intermediate chain length.
  Evidence for the pathway: by sequence model
Member: Beta-ketoacyl-[acyl-carrier-protein] synthase III, gene fabH (SARI_01805), UniProt A9MGC9, EC 2.3.1.180
  malonyl-[ACP] + acetyl-CoA + H(+) = 3-oxobutanoyl-[ACP] + CO2 + CoA [RHEA:12080]
  Location: Cytoplasm
  Evidence for the pathway: by sequence model

Pathway: fatty acid biosynthesis (lipid metabolism) in Salmonella arizonae (strain ATCC BAA-731 / CDC346-86 / RSK2980).
